Ortholog: PCNA-associated factor
KEGG ortholog K28763
Symbol: PCLAF

[Genes in model organisms]
- Homo sapiens (human): PCLAF
- Rattus norvegicus (rat): 100363428, Pclaf
